Pathway: thiamine diphosphate biosynthesis
Organism: Picosynechococcus sp. (strain ATCC 27264 / PCC 7002 / PR-6) (Agmenellum quadruplicatum)

Class: Cofactor biosynthesis

Member: Phosphomethylpyrimidine synthase, gene thiC (SYNPCC7002_A0831), UniProt B1XIG4, EC 4.1.99.17
  5-amino-1-(5-phospho-beta-D-ribosyl)imidazole + S-adenosyl-L-methionine = 4-amino-2-methyl-5-(phosphooxymethyl)pyrimidine + CO + 5'-deoxyadenosine + formate + L-methionine + 3 H(+) [RHEA:24840]
  Cofactors: [4Fe-4S] cluster
  Evidence for the pathway: by sequence model
